Interferons: Success in anti-viral immunotherapy
Interferons: Success in anti-viral immunotherapy. Fan-ching Lin, et al. Cytokine Growth Factor Rev. ;25(4):369-376. PMC4182113, F1

Type I, II and III IFNs bind to their specific receptors on the cell membrane and trigger JAK-STAT signaling pathway. While Type I and III can phosphorylate both STAT1 and STAT2 to form ISGF3 and GAF that binds to ISRE and GAS respectively in the promoter region of responding genes, Type II IFN can only phosphorylate STAT1 and induce expression of genes with GAS in the promoter region.

Text mining of the figure suggests these Homo sapiens genes: TYK2, JAK1, JAK2, STAT1, IFNAR1, IFNAR2
Text mining of the figure suggests these Mus musculus genes: Tyk2, Jak1, Jak2, Stat1, Stat2, Ifnar1, Ifnar2
